Equation: 2-formamido-N(1)-(5-O-phospho-beta-D-ribosyl)acetamidine + ATP = 5-amino-1-(5-phospho-beta-D-ribosyl)imidazole + ADP + phosphate + H(+)
Participants:
- 2-formamido-N(1)-(5-O-phospho-beta-D-ribosyl)acetamidine [2-formamido-N1-(5-O-phosphonato-β-D-ribosyl)acetamidine]: CHEBI:147287; formula C8H15N3O8P, charge -1; SMILES [NH2+]=C(CNC=O)N[C@@H]1O[C@H](COP(=O)([O-])[O-])[C@@H](O)[C@H]1O
- ATP [ATP(4−)]: CHEBI:30616; formula C10H12N5O13P3, charge -4; SMILES Nc1ncnc2c1ncn2[C@@H]1O[C@H](COP(=O)([O-])OP(=O)([O-])OP(=O)([O-])[O-])[C@@H](O)[C@H]1O
- 5-amino-1-(5-phospho-beta-D-ribosyl)imidazole [5-amino-1-(5-phosphonato-β-D-ribosyl)imidazol-3-ium]: CHEBI:137981; formula C8H13N3O7P, charge -1; SMILES Nc1c[nH+]cn1[C@@H]1O[C@H](COP(=O)([O-])[O-])[C@@H](O)[C@H]1O
- ADP [ADP(3−)]: CHEBI:456216; formula C10H12N5O10P2, charge -3; SMILES Nc1ncnc2c1ncn2[C@@H]1O[C@H](COP(=O)([O-])OP(=O)([O-])[O-])[C@@H](O)[C@H]1O
- phosphate [hydrogenphosphate]: CHEBI:43474; formula HO4P, charge -2; SMILES O=P([O-])([O-])O
- H(+) [hydron]: CHEBI:15378; formula H, charge 1; SMILES [H+]
Reaction SMILES (left to right): [NH2+]=C(CNC=O)N[C@@H]1O[C@H](COP(=O)([O-])[O-])[C@@H](O)[C@H]1O.NC1=NC=NC2=C1N=CN2[C@@H]1O[C@H](COP(=O)([O-])OP(=O)([O-])OP(=O)([O-])[O-])[C@@H](O)[C@H]1O>>NC1=C[NH+]=CN1[C@@H]1O[C@H](COP(=O)([O-])[O-])[C@@H](O)[C@H]1O.NC1=NC=NC2=C1N=CN2[C@@H]1O[C@H](COP(=O)([O-])OP(=O)([O-])[O-])[C@@H](O)[C@H]1O.O=P([O-])([O-])O.[H+]
Status: approved, chemically balanced.

- Methanococcus maripaludis (strain C5 / ATCC BAA-1333): purM (A4FWS4; by sequence model)
- Methanococcus maripaludis (strain C6 / ATCC BAA-1332): purM (A9AA59; by sequence model)
- Methanococcus maripaludis (strain C7 / ATCC BAA-1331): purM (A6VGJ3; by sequence model)
- Methanococcus maripaludis (strain DSM 14266 / JCM 13030 / NBRC 101832 / S2 / LL): purM (Q6LXU3; by sequence model)
- Methanococcus vannielii (strain ATCC 35089 / DSM 1224 / JCM 13029 / OCM 148 / SB): purM (A6UPQ3; by sequence model)
- Methanopyrus kandleri (strain AV19 / DSM 6324 / JCM 9639 / NBRC 100938): purM (Q8TW12; by sequence model)
- Methanosarcina acetivorans (strain ATCC 35395 / DSM 2834 / JCM 12185 / C2A): purM (Q8TUD7; by sequence model)
- Methanosarcina barkeri (strain Fusaro / DSM 804): purM (Q46E56; by sequence model)
- Methanosarcina mazei (strain ATCC BAA-159 / DSM 3647 / Goe1 / Go1 / JCM 11833 / OCM 88) (Methanosarcina frisia): purM (Q8PX06; by sequence model)
- Methanothermobacter thermautotrophicus (strain ATCC 29096 / DSM 1053 / JCM 10044 / NBRC 100330 / Delta H) (Methanobacterium thermoautotrophicum): purM (O27272)
- Methylobacillus flagellatus (strain ATCC 51484 / DSM 6875 / VKM B-1610 / KT): purM (Q1H4W1; by sequence model)
- Methylobacterium nodulans (strain LMG 21967 / CNCM I-2342 / ORS 2060): purM (B8IP71; by sequence model)
- Methylobacterium sp. (strain 4-46): purM (B0UKC4; by sequence model)
- Methylocella silvestris (strain DSM 15510 / CIP 108128 / LMG 27833 / NCIMB 13906 / BL2): purM (B8EJY5; by sequence model)
- Methylococcus capsulatus (strain ATCC 33009 / NCIMB 11132 / Bath): purM (Q60BU2; by sequence model)
- Microcystis aeruginosa (strain NIES-843 / IAM M-2473): purM (B0JTF5; by sequence model)
- Moorella thermoacetica (strain ATCC 39073 / JCM 9320): purM (Q2RGU7; by sequence model)
- Mus musculus (Mouse): Gart (Q64737; physiological direction left-to-right; by similarity)
- Myxococcus xanthus (strain DK1622): purM (Q1D8V5; by sequence model)
- Neisseria gonorrhoeae (strain ATCC 700825 / FA 1090): purM (Q5F973; by sequence model)
- Neisseria meningitidis serogroup A / serotype 4A (strain DSM 15465 / Z2491): purM (Q9JUA2; by sequence model)
- Neisseria meningitidis serogroup B (strain ATCC BAA-335 / MC58): purM (Q9JZ80; by sequence model)
- Neisseria meningitidis serogroup C (strain 053442): purM (A9LZD2; by sequence model)
- Neisseria meningitidis serogroup C / serotype 2a (strain ATCC 700532 / DSM 15464 / FAM18): purM (A1KU60; by sequence model)
- Nitratidesulfovibrio vulgaris (strain DSM 19637 / Miyazaki F) (Desulfovibrio vulgaris): purM (B8DNV5; by sequence model)
- Nitrobacter hamburgensis (strain DSM 10229 / NCIMB 13809 / X14): purM (Q1QLI2; by sequence model)
- Nitrobacter winogradskyi (strain ATCC 25391 / DSM 10237 / CIP 104748 / NCIMB 11846 / Nb-255): purM (Q3SS83; by sequence model)
- Nitrosococcus oceani (strain ATCC 19707 / BCRC 17464 / JCM 30415 / NCIMB 11848 / C-107): purM (Q3JBW2; by sequence model)
- Nitrosomonas europaea (strain ATCC 19718 / CIP 103999 / KCTC 2705 / NBRC 14298): purM (Q82Y02; by sequence model)
- Nitrosomonas eutropha (strain DSM 101675 / C91 / Nm57): purM (Q0ADT8; by sequence model)
- Nitrosospira multiformis (strain ATCC 25196 / NCIMB 11849 / C 71): purM (Q2Y5R7; by sequence model)
- Novosphingobium aromaticivorans (strain ATCC 700278 / DSM 12444 / CCUG 56034 / CIP 105152 / NBRC 16084 / F199): purM (Q2G9X9; by sequence model)
- Oceanobacillus iheyensis (strain DSM 14371 / CIP 107618 / JCM 11309 / KCTC 3954 / HTE831): purM (Q8ES94; by sequence model)
- Oleidesulfovibrio alaskensis (strain ATCC BAA-1058 / DSM 17464 / G20) (Desulfovibrio alaskensis): purM (Q311C7; by sequence model)
- Paraburkholderia phymatum (strain DSM 17167 / CIP 108236 / LMG 21445 / STM815) (Burkholderia phymatum): purM (B2JGD2; by sequence model)
- Paraburkholderia phytofirmans (strain DSM 17436 / LMG 22146 / PsJN) (Burkholderia phytofirmans): purM (B2T067; by sequence model)
- Paraburkholderia xenovorans (strain LB400): purM (Q145C6; by sequence model)
- Parasynechococcus marenigrum (strain WH8102): purM (Q7U4N8; by sequence model)
- Parvibaculum lavamentivorans (strain DS-1 / DSM 13023 / NCIMB 13966): purM (A7HYF2; by sequence model)
- Pasteurella multocida (strain Pm70): purM (Q9CPL6; by sequence model)
- Pectobacterium atrosepticum (strain SCRI 1043 / ATCC BAA-672) (Erwinia carotovora subsp. atroseptica): purM (Q6D7S1; by sequence model)
- Pectobacterium carotovorum subsp. carotovorum (strain PC1): purM (C6DBR0; by sequence model)
- Photobacterium profundum (strain SS9): purM (Q6LN73; by sequence model)
- Photorhabdus laumondii subsp. laumondii (strain DSM 15139 / CIP 105565 / TT01) (Photorhabdus luminescens subsp. laumondii): purM (Q7N3F7; by sequence model)
- Pichia angusta (Yeast) (Hansenula polymorpha): PUR25 (G8EWC8; by similarity)
- Picosynechococcus sp. (strain ATCC 27264 / PCC 7002 / PR-6) (Agmenellum quadruplicatum): purM (B1XNH7; by sequence model)
- Polaromonas sp. (strain JS666 / ATCC BAA-500): purM (Q126R8; by sequence model)
- Prochlorococcus marinus (strain AS9601): purM (A2BTH0; by sequence model)
- Prochlorococcus marinus (strain MIT 9211): purM (A9BCS9; by sequence model)
- Prochlorococcus marinus (strain MIT 9215): purM (A8G794; by sequence model)
- Prochlorococcus marinus (strain MIT 9301): purM (A3PF79; by sequence model)
- Prochlorococcus marinus (strain MIT 9303): purM (A2CBX4; by sequence model)
- Prochlorococcus marinus (strain MIT 9312): purM (Q318F3; by sequence model)
- Prochlorococcus marinus (strain MIT 9313): purM (Q7V581; by sequence model)
- Prochlorococcus marinus (strain NATL1A): purM (A2C535; by sequence model)
- Prochlorococcus marinus (strain NATL2A): purM (Q46IM4; by sequence model)
- Prochlorococcus marinus (strain SARG / CCMP1375 / SS120): purM (Q7V9S9; by sequence model)
- Prochlorococcus marinus subsp. pastoris (strain CCMP1986 / NIES-2087 / MED4): purM (Q7UZR7; by sequence model)
- Proteus mirabilis (strain HI4320): purM (B4EY89; by sequence model)
- Pseudoalteromonas atlantica (strain T6c / ATCC BAA-1087): purM (Q15SY3; by sequence model)
- Pseudoalteromonas translucida (strain TAC 125): purM (Q3IIQ2; by sequence model)
- Pseudomonas aeruginosa (strain ATCC 15692 / DSM 22644 / CIP 104116 / JCM 14847 / LMG 12228 / 1C / PRS 101 / PAO1): purM (Q9I513; by sequence model)
- Pseudomonas aeruginosa (strain LESB58): purM (B7UXY9; by sequence model)
- Pseudomonas aeruginosa (strain UCBPP-PA14): purM (Q02IA6; by sequence model)
- Pseudomonas entomophila (strain DSM 28517 / CCUG 61470 / CECT 7985 / L48): purM (Q1IDL2; by sequence model)
- Pseudomonas fluorescens (strain ATCC BAA-477 / NRRL B-23932 / Pf-5): purM (Q4K8A5; by sequence model)
- Pseudomonas fluorescens (strain Pf0-1): purM (Q3KFT0; by sequence model)
- Pseudomonas fluorescens (strain SBW25): purM (C3K102; by sequence model)
- Pseudomonas putida (strain ATCC 47054 / DSM 6125 / CFBP 8728 / NCIMB 11950 / KT2440): purM (Q88MA9; by sequence model)
- Pseudomonas putida (strain ATCC 700007 / DSM 6899 / JCM 31910 / BCRC 17059 / LMG 24140 / F1): purM (A5W7R7; by sequence model)
- Pseudomonas putida (strain GB-1): purM (B0KT52; by sequence model)
- Pseudomonas putida (strain W619): purM (B1J1M3; by sequence model)
- Pseudomonas savastanoi pv. phaseolicola (strain 1448A / Race 6) (Pseudomonas syringae pv. phaseolicola (strain 1448A / Race 6)): purM (Q48FI4; by sequence model)
- Pseudomonas syringae pv. syringae (strain B728a): purM (Q4ZQ51; by sequence model)
- Pseudomonas syringae pv. tomato (strain ATCC BAA-871 / DC3000): purM (Q885Y1; by sequence model)
- Pseudothermotoga lettingae (strain ATCC BAA-301 / DSM 14385 / NBRC 107922 / TMO) (Thermotoga lettingae): purM (A8F8I1; by sequence model)
- Psychrobacter arcticus (strain DSM 17307 / VKM B-2377 / 273-4): purM (Q4FR86; by sequence model)
- Psychrobacter cryohalolentis (strain ATCC BAA-1226 / DSM 17306 / VKM B-2378 / K5): purM (Q1Q9M0; by sequence model)
- Pyrococcus abyssi (strain GE5 / Orsay): purM (Q9UY56; by sequence model)
- Pyrococcus furiosus (strain ATCC 43587 / DSM 3638 / JCM 8422 / Vc1): purM (Q8U3M6; by sequence model)
- Pyrococcus horikoshii (strain ATCC 700860 / DSM 12428 / JCM 9974 / NBRC 100139 / OT-3): purM (O58054; by sequence model)
- Ralstonia nicotianae (strain ATCC BAA-1114 / GMI1000) (Ralstonia solanacearum): purM (Q8XW52; by sequence model)
- Rhizobium etli (strain ATCC 51251 / DSM 11541 / JCM 21823 / NBRC 15573 / CFN 42): purM (Q2KA45; by sequence model)
- Rhizobium etli (strain CIAT 652): purM (B3PV93; by sequence model)
- Rhizobium johnstonii (strain DSM 114642 / LMG 32736 / 3841) (Rhizobium leguminosarum bv. viciae): purM (Q1MIW9; by sequence model)
- Rhizobium leguminosarum: purM (Q9XAT2; by sequence model)
- Rhizobium leguminosarum bv. trifolii (strain WSM2304): purM (B5ZX12; by sequence model)
- Rhizobium meliloti (strain 1021) (Ensifer meliloti) (Sinorhizobium meliloti): purM (Q92QW2; by sequence model)
- Rhizobium rhizogenes (strain K84 / ATCC BAA-868) (Agrobacterium radiobacter): purM (B9JCV0; by sequence model)
- Rhodopirellula baltica (strain DSM 10527 / NCIMB 13988 / SH1): purM (Q7UI59; by sequence model)
- Rhodopseudomonas palustris (strain ATCC BAA-98 / CGA009): purM (Q6N5C8; by sequence model)
- Rhodopseudomonas palustris (strain BisB18): purM (Q215Q6; by sequence model)
- Rhodospirillum rubrum (strain ATCC 11170 / ATH 1.1.1 / DSM 467 / LMG 4362 / NCIMB 8255 / S1): purM (Q2RSC8; by sequence model)
- Rippkaea orientalis (strain PCC 8801 / RF-1) (Cyanothece sp. (strain PCC 8801)): purM (B7K0I0; by sequence model)
- Roseobacter denitrificans (strain ATCC 33942 / OCh 114) (Erythrobacter sp. (strain OCh 114)) (Roseobacter denitrificans): purM (Q167K4; by sequence model)
- Ruegeria pomeroyi (strain ATCC 700808 / DSM 15171 / DSS-3) (Silicibacter pomeroyi): purM (Q5LRF9; by sequence model)
- Ruegeria sp. (strain TM1040) (Silicibacter sp.): purM (Q1GGK7; by sequence model)
- Ruminiclostridium cellulolyticum (strain ATCC 35319 / DSM 5812 / JCM 6584 / H10) (Clostridium cellulolyticum): purM (B8I492; by sequence model)
- Saccharolobus solfataricus (strain ATCC 35092 / DSM 1617 / JCM 11322 / P2) (Sulfolobus solfataricus): purM (Q9UX29; by sequence model)
- Saccharomyces cerevisiae (strain ATCC 204508 / S288c) (Baker's yeast): ADE57 (P07244; by similarity)
- Saccharophagus degradans (strain 2-40 / ATCC 43961 / DSM 17024): purM (Q21MC3; by sequence model)
- Salmonella choleraesuis (strain SC-B67): purM (Q57LL0; by sequence model)
- Salmonella dublin (strain CT_02021853): purM (B5FQJ2; by sequence model)
- Salmonella heidelberg (strain SL476): purM (B4TD75; by sequence model)
- Salmonella paratyphi A (strain AKU_12601): purM (B5BB05; by sequence model)
- Salmonella paratyphi A (strain ATCC 9150 / SARB42): purM (Q5PNJ8; by sequence model)
- Salmonella paratyphi C (strain RKS4594): purM (C0PYQ6; by sequence model)
- Salmonella schwarzengrund (strain CVM19633): purM (B4TR76; by sequence model)
- Salmonella typhi: purM (Q8Z4R2; by sequence model)
- Salmonella typhimurium (strain LT2 / SGSC1412 / ATCC 700720): purM (P74883; by sequence model)
- Shewanella amazonensis (strain ATCC BAA-1098 / SB2B): purM (A1S7E6; by sequence model)
- Shewanella baltica (strain OS155 / ATCC BAA-1091): purM (A3D3D1; by sequence model)
- Shewanella baltica (strain OS185): purM (A6WM34; by sequence model)
- Shewanella baltica (strain OS195): purM (A9KY38; by sequence model)
- Shewanella baltica (strain OS223): purM (B8EAL4; by sequence model)
- Shewanella denitrificans (strain OS217 / ATCC BAA-1090 / DSM 15013): purM (Q12MF0; by sequence model)
- Shewanella frigidimarina (strain NCIMB 400): purM (Q084L1; by sequence model)
- Shewanella halifaxensis (strain HAW-EB4): purM (B0TPW7; by sequence model)
- Shewanella loihica (strain ATCC BAA-1088 / PV-4): purM (A3QD32; by sequence model)
- Shewanella oneidensis (strain ATCC 700550 / JCM 31522 / CIP 106686 / LMG 19005 / NCIMB 14063 / MR-1): purM (Q8EDI8; by sequence model)
- Shewanella pealeana (strain ATCC 700345 / ANG-SQ1): purM (A8H5R0; by sequence model)
- Shewanella piezotolerans (strain WP3 / JCM 13877): purM (B8CN80; by sequence model)
- Shewanella putrefaciens (strain CN-32 / ATCC BAA-453): purM (A4Y5T8; by sequence model)
- Shewanella sediminis (strain HAW-EB3): purM (A8FUD3; by sequence model)
- Shewanella sp. (strain ANA-3): purM (A0KYA3; by sequence model)
- Shewanella sp. (strain MR-4): purM (Q0HHL6; by sequence model)
- Shewanella sp. (strain MR-7): purM (Q0HTW8; by sequence model)
- Shewanella sp. (strain W3-18-1): purM (A1RKQ5; by sequence model)
- Shewanella woodyi (strain ATCC 51908 / MS32): purM (B1KIG9; by sequence model)
- Shigella boydii serotype 18 (strain CDC 3083-94 / BS512): purM (B2TXS4; by sequence model)
- Shigella boydii serotype 4 (strain Sb227): purM (Q31XZ3; by sequence model)
- Shigella dysenteriae serotype 1 (strain Sd197): purM (Q32D69; by sequence model)
- Shigella flexneri: purM (Q83QL4; by sequence model)
- Shigella flexneri serotype 5b (strain 8401): purM (Q0T221; by sequence model)
- Shigella sonnei (strain Ss046): purM (Q3YZ53; by sequence model)
- Shouchella clausii (strain KSM-K16) (Alkalihalobacillus clausii): purM (Q5WJ84; by sequence model)
- Sinorhizobium fredii (strain NBRC 101917 / NGR234): purM (C3M9F7; by sequence model)
- Sinorhizobium medicae (strain WSM419) (Ensifer medicae): purM (A6U7L8; by sequence model)
- Sodalis glossinidius (strain morsitans): purM (Q2NS68; by sequence model)
- Sorangium cellulosum (strain So ce56) (Polyangium cellulosum (strain So ce56)): purM (A9FYZ4; by sequence model)
- Sphingopyxis alaskensis (strain DSM 13593 / LMG 18877 / RB2256) (Sphingomonas alaskensis): purM (Q1GSA2; by sequence model)
- Staphylococcus aureus (strain COL): purM (Q5HH13; by sequence model)
- Staphylococcus aureus (strain JH1): purM (A6U0N9; by sequence model)
- Staphylococcus aureus (strain JH9): purM (A5IRV8; by sequence model)
- Staphylococcus aureus (strain MRSA252): purM (Q6GI13; by sequence model)
- Staphylococcus aureus (strain MSSA476): purM (Q6GAE2; by sequence model)
- Staphylococcus aureus (strain MW2): purM (Q8NX90)
- Staphylococcus aureus (strain Mu3 / ATCC 700698): purM (A7X0W4; by sequence model)
- Staphylococcus aureus (strain Mu50 / ATCC 700699): purM (P67721)
- Staphylococcus aureus (strain N315): purM (P99163)
- Staphylococcus aureus (strain NCTC 8325 / PS 47): purM (Q2FZI8; by sequence model)
- Staphylococcus aureus (strain Newman): purM (A6QFS9; by sequence model)
- Staphylococcus aureus (strain USA300 / TCH1516): purM (A8Z1L3; by sequence model)
- Staphylococcus aureus (strain USA300): purM (Q2FI07; by sequence model)
- Staphylococcus aureus (strain bovine RF122 / ET3-1): purM (Q2YX52; by sequence model)
- Staphylococcus carnosus (strain TM300): purM (B9DQ40; by sequence model)
- Staphylococcus epidermidis (strain ATCC 12228 / FDA PCI 1200): purM (Q8CT29)
- Staphylococcus epidermidis (strain ATCC 35984 / DSM 28319 / BCRC 17069 / CCUG 31568 / BM 3577 / RP62A): purM (Q5HQ99; by sequence model)
- Staphylococcus haemolyticus (strain JCSC1435): purM (Q4L580; by sequence model)
- Staphylococcus saprophyticus subsp. saprophyticus (strain ATCC 15305 / DSM 20229 / NCIMB 8711 / NCTC 7292 / S-41): purM (Q49WJ5; by sequence model)
- Stenotrophomonas maltophilia (strain K279a): purM (B2FRX8; by sequence model)
- Stenotrophomonas maltophilia (strain R551-3): purM (B4SN29; by sequence model)
- Streptococcus agalactiae serotype III (strain NEM316): purM (Q8E7W9; by sequence model)
- Streptococcus agalactiae serotype Ia (strain ATCC 27591 / A909 / CDC SS700): purM (Q3K400; by sequence model)
- Streptococcus agalactiae serotype V (strain ATCC BAA-611 / 2603 V/R): purM (Q8E2G1; by sequence model)
- Streptococcus gordonii (strain Challis / ATCC 35105 / BCRC 15272 / CH1 / DL1 / V288): purM (A8AU99; by sequence model)
- Streptococcus mutans serotype c (strain ATCC 700610 / UA159): purM (Q8DWL1; by sequence model)
- Streptococcus pneumoniae (strain 70585): purM (C1C9V1; by sequence model)
- Streptococcus pneumoniae (strain ATCC 700669 / Spain 23F-1): purM (B8ZJN0; by sequence model)
- Streptococcus pneumoniae (strain ATCC BAA-255 / R6): purM (Q8DRM4; by sequence model)
- Streptococcus pneumoniae (strain CGSP14): purM (B2IR37; by sequence model)
- Streptococcus pneumoniae (strain Hungary19A-6): purM (B1I7V5; by sequence model)
- Streptococcus pneumoniae (strain JJA): purM (C1CBM4; by sequence model)
- Streptococcus pneumoniae (strain P1031): purM (C1CHV9; by sequence model)
- Streptococcus pneumoniae (strain Taiwan19F-14): purM (C1CNS6; by sequence model)
- Streptococcus pneumoniae serotype 19F (strain G54): purM (B5E5J6; by sequence model)
- Streptococcus pneumoniae serotype 2 (strain D39 / NCTC 7466): purM (Q04N22; by sequence model)
- Streptococcus pneumoniae serotype 4 (strain ATCC BAA-334 / TIGR4): purM (Q97TA2; by sequence model)
- Streptococcus pyogenes serotype M1: purM (Q9A1Z0; by sequence model)
- Streptococcus pyogenes serotype M12 (strain MGAS2096): purM (Q1JE80; by sequence model)
- Streptococcus pyogenes serotype M12 (strain MGAS9429): purM (Q1JP36; by sequence model)
- Streptococcus pyogenes serotype M18 (strain MGAS8232): purM (Q8P312; by sequence model)
- Streptococcus pyogenes serotype M2 (strain MGAS10270): purM (Q1JJ82; by sequence model)
- Streptococcus pyogenes serotype M28 (strain MGAS6180): purM (Q48VX3; by sequence model)
- Streptococcus pyogenes serotype M3 (strain ATCC BAA-595 / MGAS315): purM (P0DD62; by sequence model)
- Streptococcus pyogenes serotype M3 (strain SSI-1): purM (P0DD63; by sequence model)
- Streptococcus pyogenes serotype M4 (strain MGAS10750): purM (Q1J936; by sequence model)
- Streptococcus pyogenes serotype M49 (strain NZ131): purM (B5XJ18; by sequence model)
- Streptococcus pyogenes serotype M5 (strain Manfredo): purM (A2RBZ5; by sequence model)
- Streptococcus pyogenes serotype M6 (strain ATCC BAA-946 / MGAS10394): purM (Q5XEF4; by sequence model)
- Streptococcus sanguinis (strain SK36): purM (A3CJZ4; by sequence model)
- Streptococcus suis: purM (Q9F1T6; by sequence model)
- Streptococcus thermophilus (strain ATCC BAA-250 / LMG 18311): purM (Q5M6J5; by sequence model)
- Streptococcus thermophilus (strain ATCC BAA-491 / LMD-9): purM (Q03MZ8; by sequence model)
- Streptococcus thermophilus (strain CNRZ 1066): purM (Q5M203; by sequence model)
- Streptococcus uberis (strain ATCC BAA-854 / 0140J): purM (B9DSR4; by sequence model)
- Streptomyces fradiae (Streptomyces roseoflavus): purM (P40178)
- Sulfurisphaera tokodaii (strain DSM 16993 / JCM 10545 / NBRC 100140 / 7) (Sulfolobus tokodaii): purM (Q970V2; by sequence model)
- Symbiobacterium thermophilum (strain DSM 24528 / JCM 14929 / IAM 14863 / T): purM (Q67KG0; by sequence model)
- Synechococcus elongatus (strain ATCC 33912 / PCC 7942 / FACHB-805) (Anacystis nidulans R2): purM (Q31PY7; by sequence model)
- Synechococcus sp. (strain ATCC 27144 / PCC 6301 / SAUG 1402/1) (Anacystis nidulans): purM (Q5N490; by sequence model)
- Synechococcus sp. (strain CC9311): purM (Q0ICW4; by sequence model)
- Synechococcus sp. (strain CC9605): purM (Q3AMJ2; by sequence model)
- Synechococcus sp. (strain CC9902): purM (Q3AUU9; by sequence model)
- Synechococcus sp. (strain JA-2-3B'a(2-13)) (Cyanobacteria bacterium Yellowstone B-Prime): purM (Q2JL07; by sequence model)
- Synechococcus sp. (strain JA-3-3Ab) (Cyanobacteria bacterium Yellowstone A-Prime): purM (Q2JQY9; by sequence model)
- Synechococcus sp. (strain RCC307): purM (A5GVR5; by sequence model)
- Synechococcus sp. (strain WH7803): purM (A5GIY3; by sequence model)
- Synechocystis sp. (strain ATCC 27184 / PCC 6803 / Kazusa): purM (Q55422; by sequence model)
- Syntrophomonas wolfei subsp. wolfei (strain DSM 2245B / Goettingen): purM (Q0AW29; by sequence model)
- Syntrophotalea carbinolica (strain DSM 2380 / NBRC 103641 / GraBd1) (Pelobacter carbinolicus): purM (Q3A515; by sequence model)
- Syntrophus aciditrophicus (strain SB): purM (Q2LTT5; by sequence model)
- Teredinibacter turnerae (strain ATCC 39867 / T7901): purM (C5BP01; by sequence model)
- Thermoanaerobacter pseudethanolicus (strain ATCC 33223 / 39E) (Clostridium thermohydrosulfuricum): purM (B0KBQ3; by sequence model)
- Thermoanaerobacter sp. (strain X514): purM (B0K3Q6; by sequence model)
- Thermococcus gammatolerans (strain DSM 15229 / JCM 11827 / EJ3): purM (C5A4H7; by sequence model)
- Thermococcus kodakarensis (strain ATCC BAA-918 / JCM 12380 / KOD1) (Pyrococcus kodakaraensis (strain KOD1)): purM (Q5JFN7; by sequence model)
- Thermodesulfovibrio yellowstonii (strain ATCC 51303 / DSM 11347 / YP87): purM (B5YKG0; by sequence model)
- Thermoplasma acidophilum (strain ATCC 25905 / DSM 1728 / JCM 9062 / NBRC 15155 / AMRC-C165): purM (Q9HLY3; by sequence model)
- Thermoplasma volcanium (strain ATCC 51530 / DSM 4299 / JCM 9571 / NBRC 15438 / GSS1): purM (Q97CD7; by sequence model)
- Thermosynechococcus vestitus (strain NIES-2133 / IAM M-273 / BP-1): purM (Q8DHY2; by sequence model)
- Tolumonas auensis (strain DSM 9187 / NBRC 110442 / TA 4): purM (C4LC65; by sequence model)
- Trichlorobacter lovleyi (strain ATCC BAA-1151 / DSM 17278 / SZ) (Geobacter lovleyi): purM (B3E3K3; by sequence model)
- Vibrio atlanticus (strain LGP32) (Vibrio splendidus (strain Mel32)): purM (B7VIN4; by sequence model)
- Vibrio campbellii (strain ATCC BAA-1116): purM (A7MY25; by sequence model)
- Vibrio cholerae serotype O1 (strain ATCC 39315 / El Tor Inaba N16961): purM (Q9KPY6; by sequence model)
- Vibrio cholerae serotype O1 (strain ATCC 39541 / Classical Ogawa 395 / O395): purM (A5F643; by sequence model)
- Vibrio cholerae serotype O1 (strain M66-2): purM (C3LPN0; by sequence model)
- Vibrio parahaemolyticus serotype O3:K6 (strain RIMD 2210633): purM (Q87MH0; by sequence model)
- Vibrio vulnificus (strain CMCP6): purM (Q8DBC2; by sequence model)
- Vibrio vulnificus (strain YJ016): purM (Q7MIK1; by sequence model)
- Vigna unguiculata (Cowpea): PUR5 (P52424)
- Xanthomonas campestris pv. campestris (strain 8004): purM (Q4UX30; by sequence model)
- Xanthomonas campestris pv. campestris (strain ATCC 33913 / DSM 3586 / NCPPB 528 / LMG 568 / P 25): purM (Q8P725; by sequence model)
- Xanthomonas campestris pv. campestris (strain B100): purM (B0RQI6; by sequence model)
- Xanthomonas citri pv. citri (strain 306): purM (Q8PID9; by sequence model)
- Xanthomonas euvesicatoria pv. vesicatoria (strain 85-10) (Xanthomonas campestris pv. vesicatoria): purM (Q3BQX8; by sequence model)
- Xanthomonas oryzae pv. oryzae (strain KACC10331 / KXO85): purM (Q5H3C0; by sequence model)
- Xanthomonas oryzae pv. oryzae (strain MAFF 311018): purM (Q2P674; by sequence model)
- Xanthomonas oryzae pv. oryzae (strain PXO99A): purM (B2SJY0; by sequence model)
- Xylella fastidiosa (strain 9a5c): purM (Q9PFS0; by sequence model)
- Xylella fastidiosa (strain Temecula1 / ATCC 700964): purM (Q87B94; by sequence model)
- Yarrowia lipolytica (strain CLIB 122 / E 150) (Yeast) (Candida lipolytica): ADE1 (Q99148; by similarity)
- Yersinia enterocolitica serotype O:8 / biotype 1B (strain NCTC 13174 / 8081): purM (A1JKZ7; by sequence model)
- Yersinia pestis: purM (Q8ZCX8; by sequence model)
- Yersinia pestis (strain Pestoides F): purM (A4TMP3; by sequence model)
- Yersinia pestis bv. Antiqua (strain Angola): purM (A9QZW5; by sequence model)
- Yersinia pestis bv. Antiqua (strain Antiqua): purM (Q1C5P2; by sequence model)
- Yersinia pestis bv. Antiqua (strain Nepal516): purM (Q1CK40; by sequence model)
- Yersinia pseudotuberculosis serotype I (strain IP32953): purM (Q668E5; by sequence model)
- Yersinia pseudotuberculosis serotype IB (strain PB1/+): purM (B2K9K0; by sequence model)
- Yersinia pseudotuberculosis serotype O:1b (strain IP 31758): purM (A7FG37; by sequence model)
- Yersinia pseudotuberculosis serotype O:3 (strain YPIII): purM (B1JSF4; by sequence model)

Literature: PMID:13405929, PMID:18712276, PMID:13405930

Enzyme classification: EC 6.3.3.1, phosphoribosylformylglycinamidine cyclo-ligase
Gene Ontology function: GO:0004641 phosphoribosylformylglycinamidine cyclo-ligase activity
Cross-references: EcoCyc AIRS-RXN; MetaCyc AIRS-RXN; Reactome R-HSA-73810.5; KEGG R04208
Rhea entry RHEA:23032. (part 2 of 2)
